RHEA:61668: salicylate--CoA ligase

Enzyme classification: EC 6.2.1.65, salicylate--CoA ligase
Equation: salicylate + ATP + CoA = 2-hydroxybenzoyl-CoA + AMP + diphosphate
Left side:
- salicylate: CHEBI:30762; formula C7H5O3, charge -1; SMILES O=C([O-])c1ccccc1O
- ATP [ATP(4−)]: CHEBI:30616; formula C10H12N5O13P3, charge -4; SMILES Nc1ncnc2c1ncn2[C@@H]1O[C@H](COP(=O)([O-])OP(=O)([O-])OP(=O)([O-])[O-])[C@@H](O)[C@H]1O
- CoA [coenzyme A(4−)]: CHEBI:57287; formula C21H32N7O16P3S, charge -4; SMILES CC(C)(COP(=O)([O-])OP(=O)([O-])OC[C@H]1O[C@@H](n2cnc3c(N)ncnc32)[C@H](O)[C@@H]1OP(=O)([O-])[O-])[C@@H](O)C(=O)NCCC(=O)NCCS
Right side:
- 2-hydroxybenzoyl-CoA [2-hydroxybenzoyl-CoA(4−)]: CHEBI:67148; formula C28H36N7O18P3S, charge -4; SMILES CC(C)(COP(=O)([O-])OP(=O)([O-])OC[C@H]1O[C@@H](n2cnc3c(N)ncnc32)[C@H](O)[C@@H]1OP(=O)([O-])[O-])[C@@H](O)C(=O)NCCC(=O)NCCSC(=O)c1ccccc1O
- AMP [adenosine 5'-monophosphate(2−)]: CHEBI:456215; formula C10H12N5O7P, charge -2; SMILES Nc1ncnc2c1ncn2[C@@H]1O[C@H](COP(=O)([O-])[O-])[C@@H](O)[C@H]1O
- diphosphate [diphosphate(3−)]: CHEBI:33019; formula HO7P2, charge -3; SMILES O=P([O-])([O-])OP(=O)([O-])O
Reaction SMILES (left to right): O=C([O-])C1=C(O)C=CC=C1.NC1=NC=NC2=C1N=CN2[C@@H]1O[C@H](COP(=O)([O-])OP(=O)([O-])OP(=O)([O-])[O-])[C@@H](O)[C@H]1O.CC(C)(COP(=O)([O-])OP(=O)([O-])OC[C@H]1O[C@@H](N2C=NC3=C2N=CN=C3N)[C@H](O)[C@@H]1OP(=O)([O-])[O-])[C@@H](O)C(=O)NCCC(=O)NCCS>>CC(C)(COP(=O)([O-])OP(=O)([O-])OC[C@H]1O[C@@H](N2C=NC3=C2N=CN=C3N)[C@H](O)[C@@H]1OP(=O)([O-])[O-])[C@@H](O)C(=O)NCCC(=O)NCCSC(=O)C1=CC=CC=C1O.NC1=NC=NC2=C1N=CN2[C@@H]1O[C@H](COP(=O)([O-])[O-])[C@@H](O)[C@H]1O.O=P([O-])([O-])OP(=O)([O-])O
Status: approved, chemically balanced.
Cross-references: Reactome R-HSA-159567.4; MetaCyc RXN-19845; KEGG R12642
Comment: Multi-step reaction: RHEA:46704 and RHEA:51788
Specific form of: a carboxylate + ATP + CoA = an acyl-CoA + AMP + diphosphate (RHEA:24336)

Enzymes curated in Swiss-Prot (1 proteins, 1 organisms):
- Streptomyces sp: sdgA, Salicylyl-CoA synthase / salicylate adenylyltransferase (Q7X279; experimental; PMID:15006746)

Literature: PMID:8661934, PMID:15006746
